MNXR143379: Sink pchol hs 18 2 16 0(c)

Reaction: Phosphatidylcholine (homo sapiens, C18:2, C16:0) (MNXM147595) [side 1] = Phosphatidylcholine (homo sapiens, C18:2, C16:0) (MNXM147595) [side 2]
Mass and charge balanced. Transport between compartments.

The same reaction in each source database:
- BiGG SK_pchol_hs_18_2_16_0_c (Sink pchol hs 18 2 16 0(c)): Phosphatidylcholine (homo sapiens, C18:2, C16:0) [model boundary] = Phosphatidylcholine (homo sapiens, C18:2, C16:0) [cytosol]
